Candidate Caenorhabditis elegans genes, from OCR of the figure and alias matching: abl-1, mig-2, ced-10, unc-5

Caption: Molecular model depicting UNC-53 mediated regulation of UNC-5 in Rac GTPase dependent and independent pathways required for proper DTC migration: The genetic data supports UNC-53 functioning in Rac GTPase dependent and independent pathways for proper DTC migration by regulating the activity of UNC-5 receptor. We propose that UNC-53 primarily regulate UNC-5 activity by 2 pathways, first by negatively regulating CED-10 and MIG-2 mediated signaling and second pathway includes ABL-1 and most probably ABI-1.
Paper: The unc-53 gene negatively regulates rac GTPases to inhibit unc-5 activity during Distal tip cell migrations in C. elegans . Amita Pandey, et al. Cell Adh Migr. 2018;12(3):195-203. PMC6149439, F4
Pathway figure: The unc-53 gene negatively regulates rac GTPases to inhibit unc-5 activity during Distal tip cell migrations in C. elegans
